L-methionine biosynthesis via salvage pathway in Magnetococcus marinus (strain ATCC BAA-1437 / JCM 17883 / MC-1)

Class: Amino-acid biosynthesis

Sub-pathway: L-methionine from S-methyl-5-thio-alpha-D-ribose 1-phosphate
Step 1 of 6: Methylthioribose-1-phosphate isomerase, gene mtnA (Mmc1_1944), UniProt A0L909, EC 5.3.1.23
  5-(methylsulfanyl)-alpha-D-ribose 1-phosphate = 5-(methylsulfanyl)-D-ribulose 1-phosphate [RHEA:19989]
  Evidence for the pathway: by sequence model
